PSMB5 (proteasome (prosome, macropain) subunit, beta type, 5)
Signalling relations curated in SPIKE. Organism: Homo sapiens.

Upstream: MYC activates (+) PSMB5 by transcription regulation. MYC putative target genes [Zeller 2006, PMID 17093053]
Interacts with: HSP90AB1 (IP) [PMID 16263121]; LSM1 (Y2H) [PMID 15231747, 17145710]; NFKB2 (Y2H) [PMID 14743216, 17145710]; PSMB3 (Y2H) [PMID 17145710, 17948026]; PSMB2 (Y2H) [PMID 17145710]; HIF1A (IP) [PMID 15527772]; TRAF6 (Y2H) [PMID 14743216, 17145710]; PSMB7 (Y2H) [PMID 14733938, 17145710, 17948026]; PSMA2 (Y2H) [PMID 17145710]; EPB41 (Y2H) [PMID 17145710, 17353931]; PSMD6 (Y2H) [PMID 17145710, 17353931]; PSMB1 (Y2H) [PMID 14733938, 17145710, 17948026]; TMBIM4 (Y2H) [PMID 17145710, 17353931]; PSMA3 (Y2H) [PMID 14733938, 17145710]; PINX1 (IP) [PMID 17353931]; POMP (Y2H) [PMID 14733938, 17948026]; RIPK2 (Y2H) [PMID 17145710, 17353931]; PSMB4 (Y2H) [PMID 17948026]; VHL (Y2H) [PMID 17145710]; FTSJ1 (Y2H) [PMID 17145710, 17353931]; PRIM1 [PMID 14743216]